Organism: Azobacteroides pseudotrichonymphae genomovar. CFP2

Sub-pathway: (S)-tetrahydrodipicolinate from L-aspartate
Step 3 of 4: 4-hydroxy-tetrahydrodipicolinate synthase, gene dapA (CFPG_029), UniProt B6YQ20, EC 4.3.3.7
  L-aspartate 4-semialdehyde + pyruvate = (2S,4S)-4-hydroxy-2,3,4,5-tetrahydrodipicolinate + H2O + H(+) [RHEA:34171]
  Location: Cytoplasm
  Evidence for the pathway: by sequence model

Sub-pathway: LL-2,6-diaminopimelate from (S)-tetrahydrodipicolinate (aminotransferase route)
Step 1 of 1: LL-diaminopimelate aminotransferase, gene dapL (CFPG_571), UniProt B6YRL2, EC 2.6.1.83
  (2S,6S)-2,6-diaminopimelate + 2-oxoglutarate = (S)-2,3,4,5-tetrahydrodipicolinate + L-glutamate + H2O + H(+) [RHEA:23988]
  Cofactors: pyridoxal 5'-phosphate
  Evidence for the pathway: by sequence model

Sub-pathway: DL-2,6-diaminopimelate from LL-2,6-diaminopimelate
Step 1 of 1: Diaminopimelate epimerase, gene dapF (CFPG_720), UniProt B6YS11, EC 5.1.1.7
  (2S,6S)-2,6-diaminopimelate = meso-2,6-diaminopimelate [RHEA:15393]
  Location: Cytoplasm
  Evidence for the pathway: by sequence model

Pathway: L-lysine biosynthesis via DAP pathway (amino-acid biosynthesis) in Azobacteroides pseudotrichonymphae genomovar. CFP2.
